# Neurodegeneration, childhood-onset, stress-induced, with variable ataxia and seizures
KEGG disease H02572
Category: Nervous system disease

Neurodegeneration, childhood-onset, stress-induced, with variable ataxia and seizures (CONDSIAS) is a rare autosomal recessive epilepsy-ataxia syndrome initiating with sudden severe seizures. Disease progress was variable but frequently associated with periods of increased stress, such as infections. It has been reported that biallelic mutations in ADPRHL2, encoding ADP-ribosylhydrolase 3, cause CONDSIAS.

Genes:
- ADPRHL2 (ADP-ribosylserine hydrolase)

Pathways:
- Base excision repair (hsa03410)

Networks:
- Base excision repair (nt06504)

Classification:
- Human diseases in ICD-11 classification > 08 Diseases of the nervous system > Other disorders of the nervous system > 8E4Y  Other specified disorders of the nervous system
- Pathway-based classification of diseases > Replication, repair and transcription > nt06504  Base excision repair

Cross-references:
- ICD-11: 8E4Y
- OMIM: 618170

References:
- Danhauser K et al. Bi-allelic ADPRHL2 Mutations Cause Neurodegeneration with Developmental Delay, Ataxia, and Axonal Neuropathy. Am J Hum Genet 103:817-825 (2018) doi:10.1016/j.ajhg.2018.10.005
- Ghosh SG et al. Biallelic Mutations in ADPRHL2, Encoding ADP-Ribosylhydrolase 3, Lead to a Degenerative Pediatric Stress-Induced Epileptic Ataxia Syndrome. Am J Hum Genet 103:431-439 (2018) doi:10.1016/j.ajhg.2018.07.010
